Regulon: Zur regulon
Species: Bacteroides cellulosilyticus DSM 14838
Database: RegPrecise 3
Biological process: Zinc homeostasis
Effector: Zinc ion, (Zn2+)
Regulator family: FUR
Regulator locus tag: BACCELL_03974
Regulog: Zur - Bacteroidaceae
Regulator type: Transcription factor
Regulation mode: repressor
Size: 6 genes in 3 operons
Method: comparative genomics reconstruction; positions are relative to the first gene's start codon

Regulated operons:
Operon omp_Zn-copZ-copA
  Site: TTGCAACCTTGTTGCAT at -62 (score 6)
  omp_Zn (BACCELL_04342): putative zinc-regulated TonB-dependent outer membrane transporter
  copZ (BACCELL_04343): Possible copper binding protein, chaperone CopZ
  copA (BACCELL_04344): Copper-translocating P-type ATPase (EC 3.6.3.4)
Operon czcB
  Site: CTGCAACTTTATTGCAG at -71 (score 5.2)
  czcB (BACCELL_01043): Zinc efflux system, CzcB protein
Operon zntA-zur
  Site: TTGCAACCCAGTTGCAT at -61 (score 5.9)
  zntA (BACCELL_03973): Zinc-regulated zinc transporting ATPase ZntA
  zur (BACCELL_03974): Zinc homeostasis transcriptional regulator Zur, Fur family
